MNXR122170: reaction in the MetaNetX namespace

Reaction: all-trans-beta-carotene (MNXM1108250) + 2 Acceptor (MNXM8975) + 2 H2O (WATER) = Isozeaxanthin (MNXM11929) + 2 a reduced two electron carrier (MNXM36)
Not balanced or not checked.

The same reaction in each source database:
- MetaCyc RXN-8192: beta-carotene + 2 H2O + 2 an oxidized electron carrier => isozeaxanthin + 2 a reduced two electron carrier
- ModelSEED rxn43992: 2 H2O + beta-Carotene + 2 Acceptor = 4,4'-dihydro-beta,beta-carotene + 2 Donor-H2
